SynGO synapse annotation of Atp6v0c
Organism: Mus musculus
Type: Gene Ontology causal activity model
Rationale: This annotation is part of a systematic annotation of all synaptic vesicle V-ATPases. Rationale: The luminal V-ATPase is known to be present in the membrane of synaptic vesicles where it drives the import of neurotransmitter molecules via a range of antiporter protein complexes (PMID:28383767). The mammalian V-ATPases consists of a peripheral V1 domain and an integral V0 domain that together play a role in synaptic vesicle proton loading (PMID: 16524922, 32165585). The V1 domain is known to be involved in ATP hydrolysis while the V0 domain is known to be involved in proton translocation across the synaptic vesicle membrane. The annotated paper explores the role of V-ATPase in synaptic vesicle proton loading with regards to synaptic vesicle endo/exocytosis. Figure 1B: V-ATPase tagged subunits expressed in hippocampal neurons shows a punctate fluorescent pattern and colocalises with presynaptic marker Synaptobrevin2-pHluorin (Syb2-pHl) indicating a localisation in presynaptic boutons. Figure 4A and S4: Fluorescence recovery curves of GFP-V1B2 show a decrease in ampltidue in silence conditions (0 mM Ca2+, 1 mM TTX) compared to a depolarised condition (45 mM K+). Similar profiles were observed for subunits GFP-V1A and GFP-V1H. Upon lumenal pH neutralisation (NH4Cl) and alkalinization (FCCP) conditions, fluorescence recovery of GFP-V1B2 is almost completely abolished indicating a crucial role of intravesicular pH as a regulator of V-ATPase assembly at presynaptic boutons. Figure 5A-C: A significant decrease in cumulative exocytosis amplitude is observed in the presence of SaliPhe (70% for V0c-pHl and 65% for Syb2-pHl) indicating that pharmocologically locking the assembly of V-ATPase leads to a decline in release. Figure 7E: Schematic depicts the role of V-ATPase assembly/disassembly in NT uptake coupled to the SV exo/endocytosis cycle.". Experimental description: Dissociated hippocampal cultures from postnatal day 0
Gene products: Atp6v0c

Annotated activities:
1. activity of Atp6v0c [PMID 28793259]
   part of: synaptic vesicle lumen acidification (occurs in hippocampal formation) [PMID 28793259]